Organism: Homo sapiens (Human)

Sub-pathway: isopentenyl diphosphate from (R)-mevalonate
Step 1 of 3: Mevalonate kinase, gene MVK, UniProt Q03426, EC 2.7.1.36
  (R)-mevalonate + ATP = (R)-5-phosphomevalonate + ADP + H(+) [RHEA:17065] PMID:11278915, PMID:18302342, PMID:9325256, PMID:9392419
  Cofactors: Mg(2+)
  Regulation: Farnesyl pyrophosphate and geranyl pyrophosphate inhibit mevalonate kinase activity by binding competitively at the ATP-binding sites.
  Location: Cytoplasm. Peroxisome
  Evidence for the pathway: curator inference
Step 2 of 3: Phosphomevalonate kinase, gene PMVK, UniProt Q15126, EC 2.7.4.2
  (R)-5-phosphomevalonate + ATP <=> (R)-5-diphosphomevalonate + ADP [RHEA:16341] PMID:16519518, PMID:17902708, PMID:8663599, PMID:9392419
  Location: Cytoplasm, cytosol
  Evidence for the pathway: curator inference

Pathway: isopentenyl diphosphate biosynthesis via mevalonate pathway (isoprenoid biosynthesis) in Homo sapiens (Human).
